MNXR196727: reaction in the MetaNetX namespace

Reaction: elymoclavine aldehyde (MNXM1100689) + an oxidized flavin (MNXM729100) + 2 H2O (WATER) = Elymoclavine (MNXM5735) + a reduced flavin (MNXM728238) + O2 (MNXM735438)
Not balanced or not checked.
Compounds:
- elymoclavine aldehyde (MNXM1100689; metacycM:CPD-14471), C16H17N2O, charge 1, SMILES C[NH+]1CC(C=O)=C[C@@H]2C3=CC=CC4=C3C(=CN4)C[C@H]21
- an oxidized flavin (MNXM729100; chebi:60531), C12H8N4O2*, charge -1, SMILES [*]N1C2=CC(C)=C(C)C=C2N=C2C(=O)[N-]C(=O)N=C21
- H2O (WATER; mnx:WATER), H2O, charge 0, SMILES [H]O[H]
- Elymoclavine (MNXM5735; chebi:4777), C16H18N2O, charge 0, SMILES CN1CC(CO)=C[C@@H]2C3=CC=CC4=C3C(=CN4)C[C@H]21
- a reduced flavin (MNXM728238; chebi:62787), C12H11N4O2*, charge 0, SMILES [*]N1C2=CC(C)=C(C)C=C2NC2=C1NC(=O)NC2=O
- O2 (MNXM735438; chebi:15379), O2, charge 0, SMILES O=O
EC numbers: 1.14.14

The same reaction in each source database:
- MetaCyc RXN-13483: elymoclavine + dioxygen + a reduced [NADPH-hemoprotein reductase] => elymoclavine aldehyde + 2 H2O + an oxidized [NADPH-hemoprotein reductase]
